Ortholog: protocadherin 12/17/18, delta 2
KEGG ortholog K16499
Symbol: PCDH12_17_18

Pathways:
* Cadherin signaling (map04519)

Diseases:
* Early infantile epileptic encephalopathy (H00606)
* PCDH19-related epilepsy syndrome (H01775)
* Diencephalic-mesencephalic junction dysplasia syndrome (H02487)

Functional classification:
* KEGG Orthology (KO) > Brite Hierarchies > Protein families: signaling and cellular processes > Cell adhesion molecules
* Cell adhesion molecules > Cadherins > Protocadherins

Genes in model organisms:
* Homo sapiens (human): PCDH17, PCDH8, PCDH12, PCDH18, PCDH19, PCDH10
* Mus musculus (house mouse): Pcdh10, Pcdh8, Pcdh17, Pcdh19, Pcdh12, Pcdh18
* Rattus norvegicus (rat): Pcdh12, Pcdh18, Pcdh17, Pcdh19, Pcdh10, Pcdh8
* Danio rerio (zebrafish): pcdh8.2, 100006777, si:ch73-233f7.1, pcdh10a, pcdh8.1, pcdh10b, pcdh12, pcdh19, pcdh17, pcdh18b, pcdh18a

References:
* Strehl S et al. Characterization of two novel protocadherins (PCDH8 and PCDH9) localized on human chromosome 13 and mouse chromosome 14. Genomics 53:81-9 (1998) PMID:9787079
* Yasuda S et al. Activity-induced protocadherin arcadlin regulates dendritic spine number by triggering N-cadherin endocytosis via TAO2beta and p38 MAP kinases. Neuron 56:456-71 (2007) doi:10.1016/j.neuron.2007.08.020
